Relations of Homo sapiens RNU4-40P in Comparative Toxicogenomics Database, through Pathway Commons

RNU4-40P is affected by herbicide [PMID 28711546].